Distribution of key targets in the PI3K/AKT signaling pathway
Network pharmacology and experimental study of Angelica sinensis and Astragalus membranaceus capsules in treating heart failure. Xue Wu, et al. Heliyon. 2024 Oct 30;10(20). PMC11620105, F7

Distribution of key targets in the PI3K/AKT signaling pathway.The red rectangle stands for the key targets. The putative targets and the genes implicated in the pathway are shown in red

Automatic matches of the figure's words to Homo sapiens gene names (unchecked): MTOR, EIF4E, RHEB, TSC2, EIF4B, GRB2, IRS1, RAC1, SYK, BCR, CD19, RBL2, PTEN, BAD, MDM2
